Organism: Streptomyces lividus

Sub-pathway: 2-deoxystreptamine from D-glucose 6-phosphate
Step 1 of 4: 2-deoxy-scyllo-inosose synthase, gene livC, UniProt Q2MF70, EC 4.2.3.124
  D-glucose 6-phosphate = 2-deoxy-L-scyllo-inosose + phosphate [RHEA:33071]
  Cofactors: NAD(+), Co(2+)
  Function: Catalyzes the intramolecular carbocycle formation from D-glucose-6-phosphate to 2-deoxy-scyllo-inosose (DOI).
Step 2 of 4: L-glutamine:2-deoxy-scyllo-inosose aminotransferase, gene livS, UniProt Q2MF71, EC 2.6.1.100, 2.6.1.101
  2-deoxy-L-scyllo-inosose + L-glutamine = 2-deoxy-scyllo-inosamine + 2-oxoglutaramate [RHEA:34147]
  3-amino-2,3-dideoxy-scyllo-inosose + L-glutamine = 2-deoxystreptamine + 2-oxoglutaramate [RHEA:34151]
  Cofactors: pyridoxal 5'-phosphate
Step 3 of 4: 2-deoxy-scyllo-inosamine dehydrogenase, gene livE, UniProt Q2MF72, EC 1.1.1.329
  2-deoxy-scyllo-inosamine + NADP(+) = 3-amino-2,3-dideoxy-scyllo-inosose + NADPH + H(+) [RHEA:33879]
  2-deoxy-scyllo-inosamine + NAD(+) = 3-amino-2,3-dideoxy-scyllo-inosose + NADH + H(+) [RHEA:33883]
  Cofactors: Zn(2+)

Pathway: 2-deoxystreptamine biosynthesis (metabolic intermediate biosynthesis) in Streptomyces lividus.
